Cholesterol
Sus scrofa, Comparative Toxicogenomics Database, MeSH D002784

Interactions in context:
- 24-hydroxycholesterol promotes the reaction [APOA1 protein results in increased transport of Cholesterol] (PMID 16530456)
- APOA1 protein results in increased transport of Cholesterol (PMID 16530456)
- Fenofibrate inhibits the reaction [APOA1 protein results in increased transport of Cholesterol] (PMID 16530456)
- Fenofibrate promotes the reaction [APOA1 protein results in increased transport of Cholesterol] (PMID 16530456)
- Pioglitazone promotes the reaction [APOA1 protein results in increased transport of Cholesterol] (PMID 16530456)
- T0901317 promotes the reaction [APOA1 protein results in increased transport of Cholesterol] (PMID 16530456)
- Troglitazone promotes the reaction [APOA1 protein results in increased transport of Cholesterol] (PMID 16530456)

Effects on cell and tissue processes:
- [bisphenol A affects cholesterol metabolic process] which results in decreased abundance of Cholesterol, in Serum (PMID 37999554)
- Cysteine inhibits the reaction [[bisphenol A affects cholesterol metabolic process] which results in decreased abundance of Cholesterol], in Serum (PMID 37999554)
